Pathway: L-arginine biosynthesis
Organism: Escherichia coli (strain K12 / MC4100 / BW2952)

Class: Amino-acid biosynthesis

Regulator: Arginine repressor, gene argR (BWG_2938), UniProt C4ZSX5
  Location: Cytoplasm
  Function: Regulates arginine biosynthesis genes.

Sub-pathway: L-ornithine from N(2)-acetyl-L-ornithine (linear)
Step 1 of 1: Acetylornithine deacetylase, gene argE (BWG_3625), UniProt C5A0C3, EC 3.5.1.16
  N(2)-acetyl-L-ornithine + H2O = L-ornithine + acetate [RHEA:15941]
  Cofactors: Zn(2+), Co(2+), glutathione
  Location: Cytoplasm
  Evidence for the pathway: by sequence model

Sub-pathway: L-arginine from L-ornithine and carbamoyl phosphate
Step 2 of 3: Argininosuccinate synthase, gene argG (BWG_2875), UniProt C4ZSR2, EC 6.3.4.5
  L-citrulline + L-aspartate + ATP = 2-(N(omega)-L-arginino)succinate + AMP + diphosphate + H(+) [RHEA:10932]
  Location: Cytoplasm
  Evidence for the pathway: by sequence model
Step 3 of 3: Argininosuccinate lyase, gene argH (BWG_3628), UniProt C5A0Q9, EC 4.3.2.1
  2-(N(omega)-L-arginino)succinate = fumarate + L-arginine [RHEA:24020]
  Location: Cytoplasm
  Evidence for the pathway: by sequence model

Sub-pathway: N(2)-acetyl-L-ornithine from L-glutamate
Step 2 of 4: Acetylglutamate kinase, gene argB (BWG_3627), UniProt C5A0Q8, EC 2.7.2.8
  N-acetyl-L-glutamate + ATP = N-acetyl-L-glutamyl 5-phosphate + ADP [RHEA:14629]
  Location: Cytoplasm
  Evidence for the pathway: by sequence model
